MNXR205723: reaction in the MetaNetX namespace

Reaction: S-adenosyl-L-homocysteine (MNXM1102167) + Protein-L-Isoaspartate-Methyl-Ester (MNXM1563717) + H(+) (MNXM1) = S-adenosyl-L-methionine (MNXM1363767) + Protein-L-Isoaspartate (MNXM1563716)
Mass and charge balanced.
Compounds:
- S-adenosyl-L-homocysteine (MNXM1102167; chebi:57856), C14H20N6O5S, charge 0, SMILES NC1=NC=NC2=C1N=CN2[C@@H]1O[C@H](CSCC[C@H]([NH3+])C(=O)[O-])[C@@H](O)[C@H]1O
- Protein-L-Isoaspartate-Methyl-Ester (MNXM1563717; vmhM:M00203), C6H8N2O4*2, charge 0, SMILES [*]NC(=O)C[C@H](NC([*])=O)C(=O)OC
- H(+) (MNXM1; mnx:PROTON), H, charge 1, SMILES [H+]
- S-adenosyl-L-methionine (MNXM1363767; chebi:59789), C15H23N6O5S, charge 1, SMILES C[S+](CC[C@H]([NH3+])C(=O)[O-])C[C@H]1O[C@@H](N2C=NC3=C2N=CN=C3N)[C@H](O)[C@@H]1O
- Protein-L-Isoaspartate (MNXM1563716; vmhM:M00202), C5H6N2O4*2, charge 0, SMILES [*]NC(=O)C[C@H](NC([*])=O)C(=O)O

The same reaction in each source database:
- VMH HMR_9500: h + S-Adenosyl-L-homocysteine + Protein-L-Isoaspartate-Methyl-Ester => S-Adenosyl-L-methionine + Protein-L-Isoaspartate
